# Replication restart primosome complex, priAC variant
Organism: Escherichia coli K-12
Complex Portal accession: CPX-5909
Assembly: Hetero-oligomer

Required for the restart of replication at sites of premature termination of DNA replication which leaves collapsed/abandoned replication forks that would otherwise create double-strand DNA breaks (DSBs) on the next round of replication. Serves to reload the replicative helicase dnaB on sites far removed from the origin of replication in a DNA structure-dependent manner. priA binds single-stranded, double-stranded and forked DNA with high affinity. priC binds ssDNA, preferentially associating with replication forks that include at least 7 nucleotide gaps between the nascent leading strand and replication fork. The dnaB-dnaC complex (CPX-1934) is recruited to the primosome, possibly through direct contacts with dnaT and the dnaB is loaded from dnaB-dnaC onto ssDNA on the lagging strand template. Recruitment of dnaG allows RNA primer synthesis from which the polymerase III holoenzyme can synthesize a nascent lagging strand.

Gene Ontology: DNA binding (GO:0003677); DNA helicase activity (GO:0003678); ATP binding (GO:0005524); DNA replication, synthesis of RNA primer (GO:0006269); ATPase activity (GO:0016887); replication fork processing (GO:0031297); primosome complex (GO:1990077); DNA replication (GO:0006260)

Components:
dnaT (Replication restart protein DnaT, UniProt P0A8J2)
dnaG (DNA primase, UniProt P0ABS5), 3 copies
dnaB (Replicative DNA helicase DnaB, UniProt P0ACB0), 6 copies
dnaC (Replicative helicase loader DnaC, UniProt P0AEF0), 6 copies
priA (Replication restart protein PriA, UniProt P17888)
priC (Replication restart protein PriC, UniProt P23862)

EC: 3.6.4.12
Rhea reactions: RHEA:13065
Evidence: biological system reconstruction evidence based on inference from background scientific knowledge used in manual assertion (ECO:0005547)
References: PMID 28320884